Pathway: dTTP biosynthesis
Organism: Geobacillus thermodenitrificans (strain NG80-2)

Class: Pyrimidine metabolism

Member: Thymidylate synthase, gene thyA (GTNG_1671), UniProt A4INY1, EC 2.1.1.45
  dUMP + (6R)-5,10-methylene-5,6,7,8-tetrahydrofolate = 7,8-dihydrofolate + dTMP [RHEA:12104]
  Location: Cytoplasm
  Function: Catalyzes the reductive methylation of 2'-deoxyuridine-5'-monophosphate (dUMP) to 2'-deoxythymidine-5'-monophosphate (dTMP) while utilizing 5,10-methylenetetrahydrofolate (mTHF) as the methyl donor and reductant in the reaction, yielding dihydrofolate (DHF) as a by-product. This enzymatic reaction provides an intracellular de novo source of dTMP, an essential precursor for DNA biosynthesis.
  Evidence for the pathway: by sequence model
